SEED subsystem: Mycobacterium virulence operon possibly involved in quinolinate biosynthesis

Virulence operon possibly involved in quinolinate biosynthesis

Corresponding Rv# with Functional Role

Rv1594 = Quinolinate synthetase (EC 2.5.1.72)
Rv1595 = L-aspartate oxidase (EC 1.4.3.16)
Rv1596 = Quinolinate phosphoribosyltransferase [decarboxylating] (EC 2.4.2.19)

================
Note the following discussion relating to Shigella

nadA and nadB of Shigella flexneri 5a are antivirulence loci responsible for the synthesis of quinolinate, a small molecule inhibitor of Shigella pathogenicity.
Prunier AL, Schuch R, Fernández RE, Mumy KL, Kohler H, McCormick BA, Maurelli AT.
Source

Abstract

The evolution of bacterial pathogens from commensal organisms involves virulence gene acquisition followed by pathoadaptation to the new host, including inactivation of antivirulence loci (AVL). AVL are core ancestral genes whose expression is incompatible with the pathogenic lifestyle. Previous studies identified cadA (encoding lysine decarboxylase) as an AVL of Shigella spp. In this study, AVL of Shigella were identified by examining a phenotypic difference from its non-pathogenic ancestor, Escherichia coli. Unlike most E. coli strains, Shigella spp. are nicotinic acid auxotrophs, the pathway for the de novo synthesis of NAD being uniformly defective. In Shigella flexneri, this defect is due to alterations in the nadA and/or nadB genes encoding the enzyme complex that converts L-aspartate to quinolinate, a precursor to NAD synthesis. Quinolinate was found to inhibit invasion and cell-to-cell spread of Sh. flexneri 5a and its ability to induce polymorphonuclear neutrophil transepithelial migration. Virulence of other Shigella species was also inhibited by quinolinate. Introduction of functional nadA and nadB genes from E. coli K-12 into Sh. flexneri 5a restored its ability to synthesize quinolinate but also resulted in strong attenuation of virulence in this strain. The results define nadA and nadB as AVL in Shigella and validate the concept of pathoadaptive evolution of bacteria from commensal ancestors by inactivation of AVL. They also suggest that studies focusing on this form of bacterial evolution can identify novel inhibitors of virulence in other bacterial pathogens.

=============